GMP biosynthesis in Legionella pneumophila (strain Lens)

Class: Purine metabolism

Sub-pathway: GMP from XMP (L-Gln route)
Step 1 of 1: GMP synthase [glutamine-hydrolyzing], gene guaA (lpl1686), UniProt Q5WVX4, EC 6.3.5.2
  XMP + L-glutamine + ATP + H2O = GMP + L-glutamate + AMP + diphosphate + 2 H(+) [RHEA:11680]
  Function: Catalyzes the synthesis of GMP from XMP.
  Evidence for the pathway: by sequence model
